4-hydroxyphenylacetate degradation in Bacillus subtilis (strain 168)

Class: Aromatic compound metabolism

Sub-pathway: pyruvate and succinate semialdehyde from 4-hydroxyphenylacetate
Step 1 of 7: Probable 4-hydroxyphenylacetate 3-monooxygenase, gene yoaI (BSU18620), UniProt C0SPC0, EC 1.14.14.9
  4-hydroxyphenylacetate + FADH2 + O2 = 3,4-dihydroxyphenylacetate + FAD + H2O + H(+) [RHEA:30595]
